Involvement of mutant p53 in lamellipodium dynamics and cell migration
Endocytosis and Cancer. Ira Mellman, et al. Cold Spring Harb Perspect Biol. 2013 Dec;5(12):a016949. PMC3839607, F2

Involvement of mutant p53 in lamellipodium dynamics and cell migration. To safeguard sustained forward movement of the leading edge, integrin and RTKs constantly internalize and directionally recycle by means of vesicular trafficking. A critical player is the RCP, a Rab11 effector, that physically binds with both RTKs and integrins such as the fibronectin receptor α5β1. This enables cotrafficking of adhesion and signaling molecules to the forefront of the leading edge. Importantly, the endosomal protein RCP, like its partner, Rab25, is overexpressed in some tumors and indirectly down-regulated by p63. The latter transcription factor is a member of a tumor suppressor family that includes also p73 and the wild-type form of p53. Notably, oncogenic mutant forms of p53, such as R175H and R273H, transcriptionally repress p63. Thus, in cancer cells expressing p53 mutants, both RTKs and certain integrins evade degradation in lysosomes, thereby enhancing cell migration and downstream signaling, primarily to the Akt pathway.
